Category: Nephrogenic Diabetes Insipidus, Type I
Organism: Homo sapiens
Source: DisGeNet, disease

Members (3):
AQP2, AVPR2, PRKCA